7-cyano-7-deazaguanine biosynthesis in Shewanella piezotolerans (strain WP3 / JCM 13877)

Class: Purine metabolism

Member: 7-cyano-7-deazaguanine synthase, gene queC (swp_2375), UniProt B8CM62, EC 6.3.4.20
  7-carboxy-7-carbaguanine + NH4(+) + 2 ATP => 7-cyano-7-carbaguanine + 2 AMP + 2 diphosphate + 2 H(+) [RHEA:27982]
  7-carboxy-7-carbaguanine + ATP + H(+) => 7-carboxyadenylyl-7-carbaguanine + diphosphate [RHEA:85175]
  7-carboxyadenylyl-7-carbaguanine + NH4(+) => 7-amido-7-carbaguanine + AMP + 2 H(+) [RHEA:85179]
  7-amido-7-carbaguanine + ATP => 7-iminomethyladenylyl-7-carbaguanine + diphosphate [RHEA:85183]
  7-iminomethyladenylyl-7-carbaguanine => 7-cyano-7-carbaguanine + AMP + H(+) [RHEA:85187]
  Cofactors: Zn(2+)
  Function: Catalyzes the ATP-dependent conversion of 7-carboxy-7-deazaguanine (CDG) to 7-cyano-7-deazaguanine (preQ(0)).
  Evidence for the pathway: by sequence model
